EC 3.5.4.16, GTP cyclohydrolase I (SABIO-RK enzyme)
Other names: GTP 7,8-8,9-dihydrolase; GTP cyclohydrolase; guanosine triphosphate cyclohydrolase; guanosine triphosphate 8-deformylase; dihydroneopterin triphosphate synthase; GTP 8-formylhydrolase
Class: Hydrolases > Acting on carbon-nitrogen bonds, other than peptide bonds > In cyclic amidines

Reactions measured:
- H2O + GTP <-> Formamidopyrimidine nucleoside triphosphate
- H2O + 7,8-Dihydroneopterin 3'-triphosphate <-> 2,5-Diamino-6-(5'-triphosphoryl-3',4'-trihydroxy-2'-oxopentyl)- amino-4-oxopyrimidine
- H2O + Formamidopyrimidine nucleoside triphosphate <-> Formate + 2,5-Diaminopyrimidine nucleoside triphosphate
- 2,5-Diaminopyrimidine nucleoside triphosphate <-> 2,5-Diamino-6-(5'-triphosphoryl-3',4'-trihydroxy-2'-oxopentyl)- amino-4-oxopyrimidine
- H2O + GTP <-> Formate + 7,8-Dihydroneopterin 3'-triphosphate